MNXR197309: dihydroflavonol 4-reductase (dihydrokaempferol 4-reductase) family (BAN)

Reaction: Ephdine (MNXM1369089) + 2 NADP(+) (MNXM5) = (-)-epigallocatechin (MNXM6489) + 2 NADPH (MNXM738702)
Not balanced or not checked.
Compounds:
- Ephdine (MNXM1369089; seedM:cpd03505), C15H9O7, charge -1, SMILES O=C1C=C([O-])C=C2OC(C3=CC(O)=C(O)C(O)=C3)C(=O)C=C12
- NADP(+) (MNXM5; chebi:58349), C21H25N7O17P3, charge -3, SMILES NC(=O)C1=CC=C[N+]([C@@H]2O[C@H](COP(=O)([O-])OP(=O)([O-])OC[C@H]3O[C@@H](N4C=NC5=C4N=CN=C5N)[C@H](OP(=O)([O-])[O-])[C@@H]3O)[C@@H](O)[C@H]2O)=C1
- (-)-epigallocatechin (MNXM6489; chebi:42255), C15H14O7, charge 0, SMILES OC1=CC2=C(C[C@@H](O)[C@@H](C3=CC(O)=C(O)C(O)=C3)O2)C(O)=C1
- NADPH (MNXM738702; chebi:57783), C21H26N7O17P3, charge -4, SMILES NC(=O)C1=CN([C@@H]2O[C@H](COP(=O)([O-])OP(=O)([O-])OC[C@H]3O[C@@H](N4C=NC5=C4N=CN=C5N)[C@H](OP(=O)([O-])[O-])[C@@H]3O)[C@@H](O)[C@H]2O)C=CC1
EC numbers: 1.3.1.77 (anthocyanidin reductase [(2R,3R)-flavan-3-ol-forming])

The same reaction in each source database:
- ModelSEED rxn04398 (dihydroflavonol 4-reductase (dihydrokaempferol 4-reductase) family (BAN); R_R06543_c; flavan-3-ol:NADP+ oxidoreductase): 2 NADP + 7 H+ + Ephdine = 2 NADPH + (-)-Epigallocatechin
